Caption: Friedel–Crafts alkylations employing the MOC effect through cationic intermediates.
Paper: Memory of Chirality as a Prominent Pathway for the Synthesis of Natural Products through Chiral Intermediates. Tomas Hardwick, et al. ChemistryOpen. 2018 Jun;7(6):484-487. PMC6010782, S3
Pathway figure: Friedel–Crafts alkylations employing the MOC effect through cationic intermediates
